spast (ZFIN:ZDB-GENE-040426-2331)
Organism: Danio rerio
Type: Gene Ontology causal activity model

Annotated activities:
- spast acts causally upstream of or within central nervous system neuron axonogenesis [mutant phenotype: PMID 16893913]
- spast acts causally upstream of or within negative regulation of apoptotic process [mutant phenotype: PMID 16893913]
- spast acts causally upstream of or within positive regulation of axon extension [mutant phenotype: PMID 16893913]
- spast acts causally upstream of or within cytoplasmic microtubule organization [mutant phenotype: PMID 20829563]
- spast acts causally upstream of or within axon extension [genetic interaction: PMID 20829563]
- spast acts causally upstream of or within axonogenesis [mutant phenotype: PMID 22573551]
- spast acts causally upstream of or within reactive oxygen species metabolic process [mutant phenotype: PMID 26744324]
- spast acts causally upstream of or within positive regulation of microtubule depolymerization [mutant phenotype: PMID 16893913]
- spast acts causally upstream of or within not synapse assembly [mutant phenotype: PMID 16893913]
- spast acts causally upstream of or within endosome organization [mutant phenotype: PMID 23897888]
- spast acts causally upstream of or within microtubule cytoskeleton organization [mutant phenotype: PMID 26744324]